SEC24A: pathway-derived functional interactions
Reactome functional interaction network. Organism: Homo sapiens.

SEC24A acts on and is acted on by [catalysis, same complex, shared input] SAR1B, SEC13, SEC23A, SEC24C, SEC24D, SEC31A.
SEC24A acts on and is acted on by [catalysis, shared input] SEC24B.
SEC24A acts on and is inhibited (-) by [catalysis, inhibition, same complex, shared input] B2M, HLA-A, HLA-B, HLA-C, HLA-E, HLA-F, HLA-G, HLA-H.
SEC24A is acted on by [catalysis] ANKRD28, CSNK1D, PPP6C, PPP6R1, PPP6R3.
SEC24A is functionally linked, without direction, to [same complex, same reaction] TRAPPC2B.
SEC24A is functionally linked, without direction, to [same complex, shared input] AREG, CD59, CD74, CNIH1, CNIH2, CNIH3, COL7A1, CTSC, CTSZ, F5, F8, FOLR1, GOLGA2, GORASP1, GOSR2, GRIA1, HLA-DPA1, HLA-DPB1, HLA-DQA1, HLA-DQA2, HLA-DQB1, HLA-DQB2, HLA-DRA, HLA-DRB1, HLA-DRB3, HLA-DRB4, HLA-DRB5, LMAN1, MCFD2, RAB1A, SCAP, SEC16A, SEC16B, SEC22B, SEC23IP, SERPINA1, SREBF1, SREBF2, STX5, TFG, TGFA, TMED10, TMED2, TRAPPC1, TRAPPC10, TRAPPC2L, TRAPPC3, TRAPPC4, TRAPPC5, TRAPPC6A, TRAPPC6B, TRAPPC9, USO1.
SEC24A is inhibited by (-) [inhibition] ATG14, BECN1, PIK3C3, PIK3R4.